Phenylalanine, tyrosine and tryptophan biosynthesis (pathway)

ModelSEED model template for archaea, version 6. Each reaction is followed by the functional roles that bring it into a model.

H+ + Pretyrosine => H2O + CO2 + L-Phenylalanine (rxn00490; conditional)
  requires: Cyclohexadienyl dehydratase (EC 4.2.1.51)(EC 4.2.1.91) OR Arogenate dehydratase (EC 4.2.1.91)
H2O + NAD + L-Phenylalanine <=> NADH + NH3 + H+ + Phenylpyruvate (rxn00487; conditional)
Pyruvate + L-Phenylalanine <=> L-Alanine + Phenylpyruvate (rxn00491; conditional)
2-Oxoglutarate + L-Phenylalanine <=> L-Glutamate + Phenylpyruvate (rxn00493; conditional)
  requires: Aspartate aminotransferase (EC 2.6.1.1) OR Biosynthetic Aromatic amino acid aminotransferase alpha (EC 2.6.1.57) OR Aromatic amino acid aminotransferase gamma (EC 2.6.1.57) OR Periplasmic aromatic amino acid aminotransferase beta precursor (EC 2.6.1.57) OR Biosynthetic Aromatic amino acid aminotransferase beta (EC 2.6.1.57) OR Aromatic-amino-acid aminotransferase (EC 2.6.1.57) OR Histidinol-phosphate aminotransferase (EC 2.6.1.9) OR Biosynthetic Aromatic amino acid aminotransferase alpha (EC 2.6.1.57) @ Aspartate aminotransferase (EC 2.6.1.1) OR Biosynthetic Aromatic amino acid aminotransferase alpha (EC 2.6.1.57) @ Aromatic-amino-acid aminotransferase (EC 2.6.1.57) @ Aspartate aminotransferase (EC 2.6.1.1) OR Aspartate/tyrosine/aromatic aminotransferase OR Histidinol-phosphate aminotransferase (EC 2.6.1.9) @ Aromatic-amino-acid aminotransferase (EC 2.6.1.57) OR Aspartate aminotransferase (EC 2.6.1.1) @ Aromatic-amino-acid aminotransferase (EC 2.6.1.57) OR Biosynthetic Aromatic amino acid aminotransferase alpha (EC 2.6.1.57) @ Aromatic-amino-acid aminotransferase (EC 2.6.1.57) OR Histidinol-phosphate aminotransferase (EC 2.6.1.9) @ Biosynthetic Aromatic amino acid aminotransferase beta (EC 2.6.1.57) OR Aspartate aminotransferase (EC 2.6.1.1) @ Biosynthetic Aromatic amino acid aminotransferase beta (EC 2.6.1.57) OR Biosynthetic Aromatic amino acid aminotransferase alpha (EC 2.6.1.57) @ Aspartate aminotransferase (EC 2.6.1.1) @ Glutamine-dependent 2-keto-4-methylthiobutyrate transaminase OR Biosynthetic Aromatic amino acid aminotransferase beta (EC 2.6.1.57) @ Histidinol-phosphate aminotransferase (EC 2.6.1.9) OR Aspartate aminotransferase (EC 2.6.1.1) @ Biosynthetic Aromatic amino acid aminotransferase alpha (EC 2.6.1.57) OR Aromatic amino acid aminotransferase gamma (EC 2.6.1.57) @ N-acetyl-L,L-diaminopimelate aminotransferase (EC 2.6.1.-)
2-Oxoglutarate + Pretyrosine <=> L-Glutamate + Prephenate (rxn05036; conditional)
H+ + Prephenate => H2O + CO2 + Phenylpyruvate (rxn01000; conditional)
  requires: Prephenate dehydratase (EC 4.2.1.51) OR Cyclohexadienyl dehydratase (EC 4.2.1.51)(EC 4.2.1.91) OR Chorismate mutase I (EC 5.4.99.5) OR Chorismate mutase I (EC 5.4.99.5) / Prephenate dehydratase (EC 4.2.1.51) / 2-keto-3-deoxy-D-arabino-heptulosonate-7-phosphate synthase I beta (EC 2.5.1.54) OR Chorismate mutase I (EC 5.4.99.5) / Prephenate dehydratase (EC 4.2.1.51) OR Prephenate dehydratase (EC 4.2.1.51) @ Arogenate dehydratase (EC 4.2.1.91)
NAD + Pretyrosine => NADH + CO2 + L-Tyrosine (rxn00525; conditional)
  requires: Arogenate dehydrogenase (EC 1.3.1.43) OR Cyclohexadienyl dehydrogenase (EC 1.3.1.12)(EC 1.3.1.43) OR Cyclohexadienyl dehydrogenase (EC 1.3.1.12)(EC 1.3.1.43) / 5-Enolpyruvylshikimate-3-phosphate synthase (EC 2.5.1.19) OR Cyclohexadienyl dehydrogenase (EC 1.3.1.12)(EC 1.3.1.43) / 3-phosphoshikimate 1-carboxyvinyltransferase (EC 2.5.1.19)
H2O + O2 + L-Tyrosine => NH3 + H2O2 + p-hydroxyphenylpyruvate (rxn00522; conditional)
2-Oxoglutarate + L-Tyrosine <=> L-Glutamate + p-hydroxyphenylpyruvate (rxn00527; conditional)
  requires: Aspartate aminotransferase (EC 2.6.1.1) OR Biosynthetic Aromatic amino acid aminotransferase alpha (EC 2.6.1.57) OR Aromatic amino acid aminotransferase gamma (EC 2.6.1.57) OR Periplasmic aromatic amino acid aminotransferase beta precursor (EC 2.6.1.57) OR Biosynthetic Aromatic amino acid aminotransferase beta (EC 2.6.1.57) OR Aromatic-amino-acid aminotransferase (EC 2.6.1.57) OR tyrosine transaminase (EC 2.6.1.5) OR Histidinol-phosphate aminotransferase (EC 2.6.1.9) OR Biosynthetic Aromatic amino acid aminotransferase alpha (EC 2.6.1.57) @ Aspartate aminotransferase (EC 2.6.1.1) OR Biosynthetic Aromatic amino acid aminotransferase alpha (EC 2.6.1.57) @ Aromatic-amino-acid aminotransferase (EC 2.6.1.57) @ Aspartate aminotransferase (EC 2.6.1.1) OR Histidinol-phosphate aminotransferase (EC 2.6.1.9) @ Aromatic-amino-acid aminotransferase (EC 2.6.1.57) OR Aspartate aminotransferase (EC 2.6.1.1) @ Aromatic-amino-acid aminotransferase (EC 2.6.1.57) OR Biosynthetic Aromatic amino acid aminotransferase alpha (EC 2.6.1.57) @ Aromatic-amino-acid aminotransferase (EC 2.6.1.57) OR Histidinol-phosphate aminotransferase (EC 2.6.1.9) @ Biosynthetic Aromatic amino acid aminotransferase beta (EC 2.6.1.57) OR Aspartate aminotransferase (EC 2.6.1.1) @ Biosynthetic Aromatic amino acid aminotransferase beta (EC 2.6.1.57) OR Biosynthetic Aromatic amino acid aminotransferase alpha (EC 2.6.1.57) @ Aspartate aminotransferase (EC 2.6.1.1) @ Glutamine-dependent 2-keto-4-methylthiobutyrate transaminase OR Biosynthetic Aromatic amino acid aminotransferase beta (EC 2.6.1.57) @ Histidinol-phosphate aminotransferase (EC 2.6.1.9) OR Aspartate aminotransferase (EC 2.6.1.1) @ Biosynthetic Aromatic amino acid aminotransferase alpha (EC 2.6.1.57) OR Aromatic amino acid aminotransferase gamma (EC 2.6.1.57) @ N-acetyl-L,L-diaminopimelate aminotransferase (EC 2.6.1.-)
NADP + Pretyrosine => NADPH + CO2 + L-Tyrosine (rxn00526; conditional)
  requires: Arogenate dehydrogenase (EC 1.3.1.43)
Oxaloacetate + Pretyrosine <=> L-Aspartate + Prephenate (rxn01270; conditional)
  requires: Biosynthetic Aromatic amino acid aminotransferase alpha (EC 2.6.1.57) OR Aromatic amino acid aminotransferase gamma (EC 2.6.1.57) OR Periplasmic aromatic amino acid aminotransferase beta precursor (EC 2.6.1.57) OR Biosynthetic Aromatic amino acid aminotransferase beta (EC 2.6.1.57)
NAD + Prephenate => NADH + CO2 + p-hydroxyphenylpyruvate (rxn01268; conditional)
  requires: Cyclohexadienyl dehydrogenase (EC 1.3.1.12)(EC 1.3.1.43) OR Prephenate and/or arogenate dehydrogenase (unknown specificity) (EC 1.3.1.12)(EC 1.3.1.43) OR Prephenate dehydrogenase (EC 1.3.1.12) OR 3-phosphoshikimate 1-carboxyvinyltransferase (EC 2.5.1.19) OR Chorismate mutase I (EC 5.4.99.5) / Cyclohexadienyl dehydrogenase (EC 1.3.1.12)(EC 1.3.1.43) OR Cyclohexadienyl dehydrogenase (EC 1.3.1.12)(EC 1.3.1.43) / 5-Enolpyruvylshikimate-3-phosphate synthase (EC 2.5.1.19) OR Cyclohexadienyl dehydrogenase (EC 1.3.1.12)(EC 1.3.1.43) / 3-phosphoshikimate 1-carboxyvinyltransferase (EC 2.5.1.19)
H2O + Phosphoenolpyruvate + D-Erythrose4-phosphate => Phosphate + DAHP (rxn01332; conditional)
  requires: 2-keto-3-deoxy-D-arabino-heptulosonate-7-phosphate synthase I alpha (EC 2.5.1.54) AND 2-keto-3-deoxy-D-arabino-heptulosonate-7-phosphate synthase I beta (EC 2.5.1.54) AND 2-keto-3-deoxy-D-arabino-heptulosonate-7-phosphate synthase II (EC 2.5.1.54) AND 2-keto-3-deoxy-D-arabino-heptulosonate-7-phosphate synthase II PhzC (EC 2.5.1.54)
DAHP => Phosphate + 5-Dehydroquinate (rxn02212; conditional)
  requires: 3-dehydroquinate synthase (EC 4.2.3.4)
5-Dehydroquinate => H2O + 3-Dehydroshikimate (rxn02213; conditional)
  requires: 3-dehydroquinate dehydratase I (EC 4.2.1.10) OR 3-dehydroquinate dehydratase II (EC 4.2.1.10) OR 3-dehydroquinate dehydratase (EC 4.2.1.10)
3-Dehydroshikimate => H2O + Protocatechuate (rxn01188; conditional)
  requires: 3-dehydroshikimate dehydratase OR 3-dehydroshikimate dehydratase (EC 4.2.1.118)
NAD + Quinate <=> NADH + H+ + 5-Dehydroquinate (rxn01363; conditional)
  requires: quinate dehydrogenase (EC 1.1.1.24) AND quinate/shikimate dehydrogenase (EC 1.1.1.282) AND Shikimate/quinate 5-dehydrogenase I beta (EC 1.1.1.282)
NADP + Quinate <=> NADPH + H+ + 5-Dehydroquinate (rxn04661; conditional)
  requires: quinate/shikimate dehydrogenase (EC 1.1.1.282) AND Shikimate/quinate 5-dehydrogenase I beta (EC 1.1.1.282)
Pyrroloquinoline-quinone + Quinate => 5-Dehydroquinate + PQQH2 (rxn01364; conditional)
  requires: Quinate/shikimate dehydrogenase [Pyrroloquinoline-quinone] (EC 1.1.99.25) OR Quinate/shikimate dehydrogenase [Pyrroloquinoline-quinone] (EC 1.1.5.8)
ATP + Shikimate => ADP + H+ + 3-phosphoshikimate (rxn01739; conditional)
  requires: Shikimate kinase I (EC 2.7.1.71) OR Shikimate kinase II (EC 2.7.1.71) OR Shikimate kinase III (EC 2.7.1.71)
Phosphoenolpyruvate + 3-phosphoshikimate <=> Phosphate + 5-O--1-Carboxyvinyl-3-phosphoshikimate (rxn02476; conditional)
  requires: 5-Enolpyruvylshikimate-3-phosphate synthase (EC 2.5.1.19) OR Cyclohexadienyl dehydrogenase (EC 1.3.1.12)(EC 1.3.1.43) OR 3-phosphoshikimate 1-carboxyvinyltransferase (EC 2.5.1.19)
5-O--1-Carboxyvinyl-3-phosphoshikimate => Phosphate + Chorismate (rxn01255; conditional)
  requires: Chorismate synthase (EC 4.2.3.5)
NH3 + Chorismate => H2O + Pyruvate + H+ + Anthranilate (rxn00726; conditional)
  requires: Anthranilate synthase, aminase component (EC 4.1.3.27) AND Anthranilate synthase, amidotransferase component (EC 4.1.3.27)
Anthranilate + PRPP => PPi + H+ + N-5-phosphoribosyl-anthranilate (rxn00791; conditional)
  requires: Anthranilate phosphoribosyltransferase (EC 2.4.2.18)
N-5-phosphoribosyl-anthranilate <=> 1-(2-carboxyphenylamino)-1-deoxyribulose 5-phosphate (rxn02508; conditional)
  requires: Phosphoribosylanthranilate isomerase (EC 5.3.1.24)
H+ + 1-(2-carboxyphenylamino)-1-deoxyribulose 5-phosphate => H2O + CO2 + Indoleglycerol phosphate (rxn02507; conditional)
  requires: Indole-3-glycerol phosphate synthase (EC 4.1.1.48)
Indoleglycerol phosphate <=> Glyceraldehyde3-phosphate + indol (rxn01682; conditional)
  requires: Tryptophan synthase beta chain (EC 4.2.1.20) AND Tryptophan synthase alpha chain (EC 4.2.1.20)
L-Serine + indol => H2O + L-Tryptophan (rxn00474; conditional)
  requires: Tryptophan synthase beta chain (EC 4.2.1.20) AND Tryptophan synthase alpha chain (EC 4.2.1.20)
L-Serine + Indoleglycerol phosphate => H2O + L-Tryptophan + Glyceraldehyde3-phosphate (rxn01964; conditional)
  requires: Tryptophan synthase beta chain (EC 4.2.1.20) AND Tryptophan synthase alpha chain (EC 4.2.1.20)
D-fructose-1,6-bisphosphate + 2-Oxopropanal <=> Glyceraldehyde3-phosphate + 6-deoxy-5-ketofructose 1-phosphate (rxn39985; conditional)
  requires: Fructose-bisphosphate aldolase, archaeal class I (EC 4.1.2.13) AND Methylglyoxal--fructose-1,6-bisphosphate transaldolase (EC 2.2.1.11)
L-Aspartate4-semialdehyde + 6-deoxy-5-ketofructose 1-phosphate <=> Hydroxypyruvaldehyde phosphate + 2-Amino-3,7-dideoxy-D-threo-hept-6-ulosonic acid (rxn15748; conditional)
  requires: 2-amino-3,7-dideoxy-D-threo-hept-6-ulosonate synthase (EC 2.2.1.10)
H2O + NAD + 2-Amino-3,7-dideoxy-D-threo-hept-6-ulosonic acid => NADH + NH3 + H+ + 5-Dehydroquinate (rxn15749; conditional)
  requires: 3-dehydroquinate synthase II (EC 1.4.1.24)
NADP + Shikimate <=> NADPH + H+ + 3-Dehydroshikimate (rxn01740; conditional)
  requires: Shikimate 5-dehydrogenase I alpha (EC 1.1.1.25) OR Quinate/shikimate 5-dehydrogenase I delta (EC 1.1.1.25) OR Shikimate/quinate 5-dehydrogenase I beta (EC 1.1.1.282) OR Shikimate 5-dehydrogenase (EC 1.1.1.25) OR Shikimate 5-dehydrogenase I gamma (EC 1.1.1.25) OR shikimate dehydrogenase (EC 1.1.1.25) OR quinate/shikimate dehydrogenase (EC 1.1.1.282)
NAD + Shikimate <=> NADH + H+ + 3-Dehydroshikimate (rxn04662; conditional)
  requires: quinate/shikimate dehydrogenase (EC 1.1.1.282) AND Shikimate/quinate 5-dehydrogenase I beta (EC 1.1.1.282)
Pyrroloquinoline-quinone + Shikimate <=> PQQH2 + 3-Dehydroshikimate (rxn01742; conditional)
  requires: Quinate/shikimate dehydrogenase [Pyrroloquinoline-quinone] (EC 1.1.5.8) OR quinate dehydrogenase (quinone) (EC 1.1.5.8)
H2O + O2 + L-Phenylalanine => NH3 + H2O2 + Phenylpyruvate (rxn00488; conditional)
L-Glutamine + Chorismate => Pyruvate + L-Glutamate + H+ + Anthranilate (rxn00727; conditional)
  requires: Anthranilate synthase, aminase component (EC 4.1.3.27) AND Anthranilate synthase, amidotransferase component (EC 4.1.3.27)
Chorismate => Prephenate (rxn01256; conditional)
  requires: Prephenate dehydratase (EC 4.2.1.51) OR Chorismate mutase III (EC 5.4.99.5) OR Chorismate mutase II (EC 5.4.99.5) OR Chorismate mutase (EC 5.4.99.5) OR Periplasmic chorismate mutase I precursor (EC 5.4.99.5) OR Chorismate mutase I (EC 5.4.99.5) OR Chorismate mutase I (EC 5.4.99.5) / Cyclohexadienyl dehydrogenase (EC 1.3.1.12)(EC 1.3.1.43) OR Chorismate mutase I (EC 5.4.99.5) / Prephenate dehydratase (EC 4.2.1.51) / 2-keto-3-deoxy-D-arabino-heptulosonate-7-phosphate synthase I beta (EC 2.5.1.54) OR Chorismate mutase I (EC 5.4.99.5) / Prephenate dehydratase (EC 4.2.1.51) OR Chorismate mutase I (EC 5.4.99.5) / 2-keto-3-deoxy-D-arabino-heptulosonate-7-phosphate synthase I beta (EC 2.5.1.54) OR 2-keto-3-deoxy-D-arabino-heptulosonate-7-phosphate synthase I beta (EC 2.5.1.54) / Chorismate mutase I (EC 5.4.99.5)
NADP + Prephenate => NADPH + CO2 + p-hydroxyphenylpyruvate (rxn01269; conditional)
  requires: Cyclohexadienyl dehydrogenase (EC 1.3.1.12)(EC 1.3.1.43) OR Prephenate and/or arogenate dehydrogenase (unknown specificity) (EC 1.3.1.12)(EC 1.3.1.43) OR Prephenate dehydrogenase (EC 1.3.1.12)
O2 + L-Phenylalanine + Tetrahydrobiopterin => H2O + L-Tyrosine + Dihydrobiopterin (rxn01315; conditional)
  requires: Phenylalanine-4-hydroxylase (EC 1.14.16.1)